Candidate Homo sapiens genes, from OCR of the figure and alias matching: CASP3, BACE1, APP, EIF2A

Caption: Related signaling pathways of Alisol B inhibiting AD
Paper: Screening and experimental validation of modified Gandou Decoction-targeted inhibitors for alleviating AD components via network pharmacology, machine learning, and molecular dynamics simulation. Shixin Ye, et al. Front Pharmacol. 2025;16(NA). PMC12615429, F6
Pathway figure: Screening and experimental validation of modified Gandou Decoction-targeted inhibitors for alleviating AD components via network pharmacology, machine learning, and molecular dynamics simulation
